Pathway figure: Inhibition of microglial Beta-glucocerebrosidase hampers the microglia-mediated antioxidant and protective response in neurons
Paper: Inhibition of microglial β-glucocerebrosidase hampers the microglia-mediated antioxidant and protective response in neurons. Electra Brunialti, et al. J Neuroinflammation. 2021;18:220. PMC8459568, F9
Automatic matches of the figure's words to Mus musculus gene names (unchecked): 106821731, Tsv, Trem2, Arg1

Caption: Schematic representation of GCase inhibitions on microglia and neuron communication. Microglia, through actin-dependent structures, directly contact neurons and induce a detoxification response by increasing the NFE2L2 signaling pathway. Inhibition of GCase activity by CBE treatment produces a morpho-functional change in microglia which acquire a morphology and gene expression pattern reminiscent of Gaucher’s cells. This phenotype shift hampers the neuroprotective microglia-neuron communication thus inducing a phenotype in dopaminergic neurons characterized by increased susceptibility to oxidative stress or toxic insults
